Autophagy
Signalling map from SPIKE. Organism: Homo sapiens.
Autophagy is a highly conserved process by which intracellular contents are engulfed and self-consumed by de-novo formed autophagosomes. These double- or multi-membrane enclosed vesicles, formed de novo, surround portions of cytosol, including organelles such as mitochondria and endoplasmic reticulum (ER). The mature autophagosome eventually fuses with the lysosome, forming an autolysosome, in which its contents are degraded by lysosomal enzymes. Autophagy is a mechanism by which the cell recycles cellular building blocks and nutrients, scavenges damaged organelles and aggregated, misfolded proteins, and disposes of intracellular pathogens. As such, the autophagic process plays a critical role in maintaining cellular homeostasis, and especially contributes to cell survival during times of stress. Autophagy is often observed during programmed cell death, where it may serve to either prevent further damage and counter the death stimulus, or may actually facilitate cell death by excessive self-consumption. At the molecular level, a group of Atg genes, originally identified in yeast, mediate the induction, nucleation, and elongation of the autophagosome membrane. Several signaling pathways, including those that sense growth factors, nutrient and energy availability, converge on the mTOR kinase, a central regulator of autophagy induction. | ||| | | | |
Genes (103): 16038, AKT1, AKT1S1, AMBRA1, ATG101, ATG12, ATG13, ATG14, ATG16L1, ATG3, ATG4A, ATG4B, ATG4D, ATG5, ATG7, ATG9A, ATM, BCL2, BCL2L1, BCL2L11, BECN1, BNIP3, CAMKK2, CAPN1, CAPN10, CAPN11, CAPN12, CAPN13, CAPN14, CAPN2, CAPN3, CAPN5, CAPN6, CAPN7, CAPN8, CAPN9, CAPNS1, CASP3, CASP6, CASP7, CDK1, CDK5, CFLAR, CISD2, DAP, DAPK1, DAPK3, DYNLL1, FKBP8, FOXO1, GABARAP, GABARAPL1, GABARAPL2, HMGB1, HRAS, KRAS, MAP1LC3B, MAP2K1, MAP2K2, MAPK1, MAPK3, MAPK4, MAPK6, MAPK7, MCL1, MLST8, MTMR14, MTMR3, MTOR, MYL10, MYL12A, MYL12B, MYL5, MYL7, NRAS, PIK3C3, PIK3R4, PINK1, PMAIP1, RAF1, RB1CC1, RHEB, RPS6KA1, RPS6KA3, RPTOR, RRAGA, RRAGB, RRAGC, RRAGD, RUBCN, SH3GLB1, STK11, SUPT20H, TNFAIP3, TRAF6, TSC1, TSC2, ULK1, ULK2, UVRAG, WIPI1, WIPI2, ZFYVE1

- Amino acids activates (+) RRAGB by indirect [PMID 18497260, 18604198]
- Amino acids activates (+) RRAGD by indirect [PMID 18497260, 18604198]
- Amino acids activates (+) RRAGA by indirect [PMID 18497260, 18604198]
- Amino acids activates (+) RRAGC by indirect [PMID 18497260, 18604198]
- Reactive Oxygen/Nitrogen Species/ activates (+) ATM by indirect [PMID 20160076]
- Reactive Oxygen/Nitrogen Species/ activates (+) HMGB1 by indirect [PMID 20819940]
- Reactive Oxygen/Nitrogen Species/ inhibits (-) ATG4B [PMID 17347651]
- Reactive Oxygen/Nitrogen Species/ inhibits (-) ATG4A [PMID 17347651]
- ATM activates (+) STK11 by phosphorylation [PMID 12234250]
- STK11 activates (+) 5'-AMP-activated protein kinase by phosphorylation [PMID 15509864, 15661536]
- ATG4B inhibits (-) LC3 (Atg8/MAP1LC3B) -PE conjugation by proteolytic processing [PMID 11038174, 15187094]
- ATG4B inhibits (-) GABARAP by proteolytic processing [PMID 14530254, 15187094]
- ATG4B activates (+) GABARAP by proteolytic processing. delipidation enables recycling of GABARAP [PMID 14530254, 15187094]
- ATG4B inhibits (-) GABARAP-L2/GATE-16 form II  by proteolytic processing [PMID 14530254, 15187094]
- ATG4B activates (+) GABARAPL2 by proteolytic processing [PMID 14530254, 15187094]
- ATG4B inhibits (-) GABARAPL1 by proteolytic processing [PMID 14530254, 20404487]
- ATG4B activates (+) GABARAPL1 by mrna stability [PMID 14530254, 20404487]
- ATG4B activates (+) MAP1LC3B by proteolytic processing. Atg4B recycles Atg8 by cleavage of the carboxyl termini of Atg8 and its delipidation from PE. [PMID 11038174]
- LC3 (Atg8/MAP1LC3B) -PE conjugation activates (+) Autophagosome by physical interaction [PMID 11060023]
- LC3 (Atg8/MAP1LC3B) -PE conjugation activates (+) macroautophagy [PMID 11060023]
- ATG4A inhibits (-) GABARAP-L2/GATE-16 form II  by proteolytic processing [PMID 12473658]
- ATG4A activates (+) GABARAPL2 by proteolytic processing [PMID 12473658]
- nutrient deprivation inhibits (-) RRAGB by indirect [PMID 18497260, 18604198]
- nutrient deprivation inhibits (-) RRAGD by indirect [PMID 18497260, 18604198]
- nutrient deprivation inhibits (-) RRAGA by indirect [PMID 18497260, 18604198]
- nutrient deprivation inhibits (-) RRAGC by indirect [PMID 18497260, 18604198]
- RRAGB activates (+) MTOR by physical interaction [PMID 18497260, 18604198]
- RRAGD activates (+) MTOR by physical interaction [PMID 18497260, 18604198]
- RRAGA activates (+) MTOR by physical interaction [PMID 18497260, 18604198]
- RRAGC activates (+) MTOR by physical interaction [PMID 18497260, 18604198]
- AKT1 inhibits (-) RAF1 by phosphorylation [PMID 10576742, 10618391, 12048182]
- AKT1 inhibits (-) TSC2 by phosphorylation [PMID 15661536, 16288292]
- BCL2L11 inhibits (-) BCL2L1 by physical interaction [PMID 9430630, 9731710]
- BCL2L11 inhibits (-) BCL2 by physical interaction [PMID 9731710]
- BNIP3 inhibits (-) BCL2L1 by physical interaction [PMID 10625696]
- BNIP3 inhibits (-) BCL2 by physical interaction [PMID 10625696]
- BCL2L1 inhibits (-) BECN1 by physical interaction [PMID 9765397, 17337444]
- CASP3 activates (+) ATG4D by proteolytic processing. uncleaved Atg4D shows no activity towards LC3, processing during apoptosis activates it [PMID 19549685]
- CASP3 inhibits (-) BECN1 by proteolytic processing [PMID 18842334, 19713971, 21121091, 21364619]
- ATG4D activates (+) GABARAPL1 by proteolytic processing [PMID 19549685]
- MLST8 activates (+) MTOR by physical interaction [PMID 12718876]
- MLST8 inhibits (-) macroautophagy by indirect [PMID 16226444, 17928127]
- Vps34 Class III PI3K complex with UVRAG activates (+) phosphatidylinositol 3-phosphate by phosphorylation [PMID 18843052, 19223761]
- Vps34 Class III PI3K complex with UVRAG activates (+) ATG9A [PMID 21068542]
-  activates (+) Vps34Class III  PI3K complex by indirect [PMID 17595159]
- Vps34Class III  PI3K complex activates (+) phosphatidylinositol 3-phosphate by phosphorylation [PMID 16390869, 19270693, 19270696]
- ATG101 activates (+) ATG13 by physical interaction [PMID 19287211]
- ATG12 activates (+) ATG5 [PMID 9759731, 9852036, 11265251]
- ATG14 activates (+) BECN1 by physical interaction [PMID 18843052, 19050071, 19223761, 19270693, 19270696]
- Atg5-Atg12 conjugation activates (+) ATG16L1 by physical interaction [PMID 10406794, 11265251, 12665549]
- Atg5-Atg12-Atg16 activates (+) Autophagosome by physical interaction [PMID 12665549, 18321988]
- CAPN1 activates (+) ATG5 by proteolytic processing. Inhibits autophage, but promotes apoptosis [PMID 16998475]
- CAPN10 activates (+) ATG5 by proteolytic processing [PMID 16998475]
- CAPN11 activates (+) ATG5 by proteolytic processing [PMID 16998475]
- CAPN12 activates (+) ATG5 by proteolytic processing [PMID 16998475]
- CAPN13 activates (+) ATG5 by proteolytic processing [PMID 16998475]
- CAPN14 activates (+) ATG5 by proteolytic processing [PMID 16998475]
- CAPN2 activates (+) ATG5 by proteolytic processing. Inhibits autophage, but promotes apoptosis. [PMID 16998475]
- CAPN3 activates (+) ATG5 by proteolytic processing [PMID 16998475]
- CAPN5 activates (+) ATG5 by proteolytic processing [PMID 16998475]
- CAPN6 activates (+) ATG5 by proteolytic processing [PMID 16998475]
- CAPN7 activates (+) ATG5 by proteolytic processing [PMID 16998475]
- CAPN8 activates (+) ATG5 by proteolytic processing [PMID 16998475]
- CAPN9 activates (+) ATG5 by proteolytic processing [PMID 16998475]
- CAPNS1 activates (+) ATG5 by proteolytic processing [PMID 16998475]
- CASP6 inhibits (-) BECN1 by proteolytic processing [PMID 18842334, 19713971, 21121091, 21364619]
- CASP7 inhibits (-) BECN1 by proteolytic processing [PMID 18842334, 19713971, 21121091, 21364619]
- CDK1 inhibits (-) PIK3C3 by phosphorylation. blocks binding to beclin 1 [PMID 20513426]
- CDK5 inhibits (-) PIK3C3 by phosphorylation. blocks binding to Beclin 1 [PMID 20513426]
- CFLAR inhibits (-) ATG3 by physical interaction [PMID 19838173]
- CISD2 activates (+) BCL2 by physical interaction. aka NAF-1, Regulates Bcl-2 at ER [PMID 20010695]
- BCL2 inhibits (-) BECN1 by physical interaction [PMID 9765397, 16179260]
- Calcium-Calmodulin complex activates (+) CAMKK2 by physical interaction [PMID 11395482]
- CAMKK2 activates (+) 5'-AMP-activated protein kinase by phosphorylation [PMID 16054096, 17244528]
- 5'-AMP-activated protein kinase activates (+) TSC2 by phosphorylation [PMID 15231735]
- 5'-AMP-activated protein kinase inhibits (-) RPTOR by phosphorylation [PMID 18439900]
- DYNLL1 inhibits (-) AMBRA1 by physical interaction. brings complex of AMBRA1/beclin/Vps34 etc to dynein at MT [PMID 20921139]
- FOXO1 activates (+) ATG7 by physical interaction. cytosolic FOXO1, txn independent, acetylated form binds Atg7 to promote autophagy after disassociation from SIRT2 [PMID 20543840]
- HRAS activates (+) RAF1 by physical interaction [PMID 9395281]
- KRAS activates (+) RAF1 by physical interaction [PMID 9395281]
- MTMR14 inhibits (-) phosphatidylinositol 3-phosphate by dephosphorylation [PMID 19590496]
- MTMR3 inhibits (-) phosphatidylinositol 3-phosphate by dephosphorylation [PMID 20059746]
- NRAS activates (+) RAF1 by physical interaction [PMID 9395281]
- RAF1 activates (+) MAP2K2 by phosphorylation [PMID 7731720, 8157000, 8394352, 8621729, 11604401, 16093354]
- RAF1 activates (+) MAP2K1 by phosphorylation [PMID 7731720, 8157000, 8394352, 8621729, 11604401, 16093354]
- MAP2K2 activates (+) MAPK1 by phosphorylation [PMID 1381507, 1849075, 17053865]
- MAP2K2 activates (+) MAPK3 by phosphorylation [PMID 1381507, 1849075, 17053865]
- MAP2K2 activates (+) MAPK4 by phosphorylation [PMID 1381507, 1849075, 17053865]
- MAP2K2 activates (+) MAPK6 by phosphorylation [PMID 1381507, 1849075, 17053865]
- MAP2K2 activates (+) MAPK7 by phosphorylation [PMID 1381507, 1849075, 17053865]
- MAP2K1 activates (+) MAPK1 by phosphorylation [PMID 1381507, 1849075, 17053865]
- MAP2K1 activates (+) MAPK3 by phosphorylation [PMID 1381507, 1849075, 17053865]
- MAP2K1 activates (+) MAPK4 by phosphorylation [PMID 1381507, 1849075, 17053865]
- MAP2K1 activates (+) MAPK6 by phosphorylation [PMID 1381507, 1849075, 17053865]
- MAP2K1 activates (+) MAPK7 by phosphorylation [PMID 1381507, 1849075, 17053865]
- PIK3R4 activates (+) PIK3C3 by physical interaction [PMID 8999962]
- PINK1 activates (+) BECN1 by physical interaction [PMID 20057503]
- PMAIP1 inhibits (-) MCL1 by physical interaction [PMID 15694340]
- MCL1 inhibits (-) BECN1 by physical interaction [PMID 21139567, 21353614]
- RUBCN inhibits (-) BECN1 by physical interaction [PMID 19270693, 19270696]
- SUPT20H activates (+) ATG9A by physical interaction [PMID 19893488]
- TNFAIP3 inhibits (-) BECN1 by deubiqitination [PMID 20501938]
- TRAF6 activates (+) BECN1 by polyubiquitination. regulates Beclin and Vps34 activity during inflammatory induced autophagy [PMID 20501938]
- TSC1 activates (+) TSC2 by physical interaction [PMID 9580671]
- phosphatidylethanolamine activates (+) MAP1LC3B by physical interaction [PMID 11100732]
- vVps34 Class III PI3K complex with Rubicon activates (+) phosphatidylinositol 3-phosphate by phosphorylation [PMID 19270693, 19270696]
- phosphatidylinositol 3-phosphate activates (+) Autophagosome by physical interaction [PMID 10625637]
- MAPK1 activates (+) RPS6KA3 by phosphorylation [PMID 7688567, 8939914, 9430688, 9915826]
- MAPK1 activates (+) RPS6KA1 by phosphorylation [PMID 7688567, 8939914, 9430688, 9915826]
- MAPK1 inhibits (-) TSC2 by phosphorylation [PMID 12867426, 15851026, 16244323]
- MAPK1 activates (+) DAPK1 by phosphorylation [PMID 15616583]
- MAPK1 activates (+) RPTOR by phosphorylation [PMID 21071439]
- MAPK3 activates (+) RPS6KA3 by phosphorylation [PMID 7688567, 8939914, 9430688, 9915826]
- MAPK3 activates (+) RPS6KA1 by phosphorylation [PMID 7688567, 8939914, 9430688, 9915826]
- MAPK3 inhibits (-) TSC2 by phosphorylation [PMID 12867426, 15851026, 16244323]
- MAPK3 activates (+) DAPK1 by phosphorylation [PMID 15616583]
- MAPK3 activates (+) RPTOR by phosphorylation [PMID 21071439]
- MAPK4 activates (+) RPS6KA3 by phosphorylation [PMID 7688567, 8939914, 9430688, 9915826]
- MAPK4 activates (+) RPS6KA1 by phosphorylation [PMID 7688567, 8939914, 9430688, 9915826]
- MAPK4 inhibits (-) TSC2 by phosphorylation [PMID 12867426, 15851026, 16244323]
- MAPK4 activates (+) DAPK1 by phosphorylation [PMID 15616583]
- MAPK4 activates (+) RPTOR by phosphorylation [PMID 21071439]
- MAPK6 activates (+) RPS6KA3 by phosphorylation [PMID 7688567, 8939914, 9430688, 9915826]
- MAPK6 activates (+) RPS6KA1 by phosphorylation [PMID 7688567, 8939914, 9430688, 9915826]
- MAPK6 inhibits (-) TSC2 by phosphorylation [PMID 12867426, 15851026, 16244323]
- MAPK6 activates (+) DAPK1 by phosphorylation [PMID 15616583]
- MAPK6 activates (+) RPTOR by phosphorylation [PMID 21071439]
- MAPK7 activates (+) RPS6KA3 by phosphorylation [PMID 7688567, 8939914, 9430688, 9915826]
- MAPK7 activates (+) RPS6KA1 by phosphorylation [PMID 7688567, 8939914, 9430688, 9915826]
- MAPK7 inhibits (-) TSC2 by phosphorylation [PMID 12867426, 15851026, 16244323]
- MAPK7 activates (+) DAPK1 by phosphorylation [PMID 15616583]
- MAPK7 activates (+) RPTOR by phosphorylation [PMID 21071439]
- RPS6KA3 inhibits (-) TSC2 by phosphorylation [PMID 15342917]
- RPS6KA3 inhibits (-) DAPK1 by phosphorylation [PMID 16213824]
- RPS6KA3 activates (+) RPTOR by phosphorylation [PMID 18722121]
- RPS6KA1 inhibits (-) TSC2 by phosphorylation [PMID 15342917]
- RPS6KA1 inhibits (-) DAPK1 by phosphorylation [PMID 16213824]
- RPS6KA1 activates (+) RPTOR by phosphorylation [PMID 18722121]
- TSC2 inhibits (-) RHEB by physical interaction [PMID 12771962, 12869586]
- RHEB inhibits (-) FKBP8 by physical interaction [PMID 17991864]
- RHEB activates (+) MTOR by physical interaction [PMID 18075516]
- FKBP8 inhibits (-) MTOR by physical interaction [PMID 17991864]
- DAPK1 inhibits (-) MAPK1 by physical interaction [PMID 15616583]
- DAPK1 inhibits (-) MAPK3 by physical interaction [PMID 15616583]
- DAPK1 inhibits (-) MAPK4 by physical interaction [PMID 15616583]
- DAPK1 inhibits (-) MAPK6 by physical interaction [PMID 15616583]
- DAPK1 inhibits (-) MAPK7 by physical interaction [PMID 15616583]
- DAPK1 activates (+) DAPK3 by phosphorylation [PMID 15367680]
- DAPK3 activates (+) DAPK3 by phosphorylation [PMID 15611134]
- DAPK3 activates (+) MYL7 by phosphorylation [PMID 10356987, 11781833, 15096528]
- DAPK3 activates (+) MYL12B by phosphorylation [PMID 10356987, 11781833, 15096528]
- DAPK3 activates (+) MYL10 by phosphorylation [PMID 10356987, 11781833, 15096528]
- DAPK3 activates (+) MYL5 by phosphorylation [PMID 10356987, 11781833, 15096528]
- DAPK3 activates (+) MYL12A by phosphorylation. Ser 19 and Thr20 [PMID 10356987, 11781833, 15096528]
- MYL7 activates (+) myosin II [PMID 10047526]
- MYL12B activates (+) myosin II [PMID 10047526]
- MYL10 activates (+) myosin II [PMID 10047526]
- MYL5 activates (+) myosin II [PMID 10047526]
- MYL12A activates (+) myosin II [PMID 10047526]
- myosin II activates (+) ATG9A. myosin promotes Atg9 trafficking and redistribution from TGN [PMID 21169990]
- ATG9A activates (+) Autophagosome. a membrane spanning protein that cycles between TGN and peripheral LC3+ vesicles, recruits membranes to growing autophagosome [PMID 15755735, 16940348]
- AKT1S1 inhibits (-) MTOR by indirect [PMID 17386266, 17510057, 17517883, 18030348]
- AKT1S1 inhibits (-) RPTOR by physical interaction [PMID 17386266, 17510057, 18030348]
- MTOR inhibits (-) AKT1S1 by phosphorylation [PMID 17517883, 17604271, 18030348, 18372248]
- MTOR activates (+) MTOR by phosphorylation [PMID 20022946]
- MTOR activates (+) DAP by phosphorylation [PMID 20537536]
- MTOR activates (+) RPTOR by phosphorylation [PMID 19346248]
- MTOR inhibits (-) ULK1 by indirect [PMID 10995454, 17595159, 21258367]
- MTOR inhibits (-) ATG13 by phosphorylation [PMID 19211835, 19225151, 19258318]
- MTOR inhibits (-) ULK2 by phosphorylation [PMID 19225151]
- DAP inhibits (-) Autophagosome by indirect [PMID 20537536]
- Autophagosome activates (+) macroautophagy [PMID 10966461]
- RPTOR activates (+) MTOR by physical interaction [PMID 12150925]
- SH3GLB1 activates (+) UVRAG by physical interaction [PMID 18032918]
- SH3GLB1 activates (+) PIK3C3 by indirect [PMID 17891140]
- UVRAG activates (+) SH3GLB1 by physical interaction [PMID 17891140]
- UVRAG activates (+) BECN1 by physical interaction [PMID 16799551]
- AMBRA1 activates (+) BECN1 by physical interaction [PMID 17589504]
- BECN1 activates (+) BECN1 by physical interaction [PMID 18641390]
- BECN1 activates (+) PIK3C3 by physical interaction [PMID 19172397]
- ULK1 activates (+) DAPK3 by physical interaction. Drosophila Atg1 (Ulk1 homolog) phosphorylates Sqa, a proposed functional homolog of ZIPk, so presumably, Ulk1 phosphorylates ZIPk on the conserved site to activate it, but this has not yet been shown directly [PMID 21169990]
- ULK1 activates (+) AMBRA1 by phosphorylation. phosphorylation disrupts the interaction with dynein [PMID 20921139]
- ULK1 regulates (effect not stated) ULK1 by phosphorylation [PMID 18936157]
- ULK1 activates (+) ATG13 by phosphorylation [PMID 18936157]
- ULK1 activates (+) RB1CC1 by phosphorylation [PMID 19225151]
- ATG13 activates (+) ULK1 by physical interaction [PMID 19211835, 19225151, 19258318]
- ATG13 activates (+) RB1CC1 by physical interaction [PMID 19211835, 19225151]
- ATG13 activates (+) ULK2 by physical interaction [PMID 19225151]
- RB1CC1 activates (+) ULK1 by indirect [PMID 18443221, 18981720, 19258318]
- RB1CC1 activates (+) ULK2 by physical interaction [PMID 18936157]
- ULK2 activates (+) ATG13 by phosphorylation [PMID 18936157]
- ULK2 regulates (effect not stated) ULK2 by phosphorylation [PMID 18936157]
-  consists of ULK2, ATG13, ULK1, RB1CC1, ATG101
- LC3 (Atg8/MAP1LC3B) -PE conjugation consists of phosphatidylethanolamine, MAP1LC3B
- Atg5-Atg12-Atg16 consists of ATG16L1, ATG12, ATG5
- mTOR complex1 consists of MLST8
- Atg5-Atg12 conjugation consists of ATG12, ATG5
- dynein consists of DYNLL1
- GABARAP form II consists of GABARAP
- GABARAPL1 form II consists of GABARAPL1
- vVps34 Class III PI3K complex with Rubicon consists of BECN1, PIK3C3, UVRAG, PIK3R4, RUBCN
- Vps34Class III  PI3K complex consists of ATG14, BECN1, PIK3C3, PIK3R4
- Vps34 Class III PI3K complex with UVRAG consists of BECN1, PIK3C3, UVRAG, PIK3R4
- GABARAP-L2/GATE-16 form II  consists of phosphatidylethanolamine, GABARAPL2